Organism: Malassezia globosa (strain ATCC MYA-4612 / CBS 7966) (Dandruff-associated fungus)

Member: Phosphatidylethanolamine N-methyltransferase, gene CHO2, UniProt A8PRN6, EC 2.1.1.17
  a 1,2-diacyl-sn-glycero-3-phosphoethanolamine + S-adenosyl-L-methionine = a 1,2-diacyl-sn-glycero-3-phospho-N-methylethanolamine + S-adenosyl-L-homocysteine + H(+) [RHEA:11164]
  Location: Endoplasmic reticulum membrane; Multi-pass membrane protein
  Evidence for the pathway: by sequence model

Pathway: phosphatidylcholine biosynthesis (phospholipid metabolism) in Malassezia globosa (strain ATCC MYA-4612 / CBS 7966) (Dandruff-associated fungus).
